Reaction: L-Tyrosine + O2 + 6-Methyltetrahydropterin <-> L-Dopa + 4-Hydroxy-6-methyltetrahydropterin (SABIO-RK)
MetaNetX Reaction: MNXR133485

Portulaca grandiflora: tyrosine 3-monooxygenase (EC 1.14.16.2). Source: Isolation and purification of tyrosine hydroxylase from callus cultures of Portulaca grandiflora (PMID 11577191).
  - 6-Methyltetrahydropterin + L-Tyrosine + O2 => L-Dopa + 4-Hydroxy-6-methyltetrahydropterin; tissue callus; rate law Michaelis-Menten; pH 7, 30 °C; concentration(6-Methyltetrahydropterin) 0.00067 M, Km(L-Tyrosine) 0.0005 M, concentration(L-Tyrosine) 0 to 0.003 M
  - 6-Methyltetrahydropterin + O2 + L-Tyrosine => L-Dopa + 4-Hydroxy-6-methyltetrahydropterin; tissue callus; rate law Michaelis-Menten; pH 7, 30 °C; concentration(L-Tyrosine) 3e-05 M, Km(6-Methyltetrahydropterin) 0.00015 M, concentration(6-Methyltetrahydropterin) 0 to 0.002 M
Rattus norvegicus: tyrosine 3-monooxygenase (EC 1.14.16.2).
  - O2 + L-Tyrosine + 6-Methyltetrahydropterin => L-Dopa + 4-Hydroxy-6-methyltetrahydropterin; rate law Michaelis-Menten; recombinant; pH 6.7, 32 °C; Vmax/Km(6-Methyltetrahydropterin) 3.667e+04 ± 3167 M^-1 s^-1, Km(6-Methyltetrahydropterin) 5.7e-05 ± 6e-06 M, concentration(6-Methyltetrahydropterin) 5e-06 to 0.0005 M, Vmax 2.1 ± 0.06667 s^-1, concentration(L-Tyrosine) 0.00025 M
  - O2 + L-Tyrosine + 6-Methyltetrahydropterin => 4-Hydroxy-6-methyltetrahydropterin + L-Dopa; rate law Michaelis-Menten; recombinant; pH 6.7, 32 °C; Km(L-Tyrosine) 1.6e-05 ± 3e-06 M, concentration(6-Methyltetrahydropterin) 0.00035 M, kcat 2.5 ± 0.2333 s^-1, kcat/Km(L-Tyrosine) 1.563e+05 ± 3.333e+04 M^-1 s^-1
  - L-Tyrosine + O2 + 6-Methyltetrahydropterin => 4-Hydroxy-6-methyltetrahydropterin + L-Dopa; rate law Michaelis-Menten; recombinant; pH 6.7, 32 °C; concentration(6-Methyltetrahydropterin) 0.00035 M, kcat 0.001333 ± 0.0001167 s^-1, kcat/Km(L-Tyrosine) 0.6 ± 0.05 M^-1 s^-1
  - O2 + L-Tyrosine + 6-Methyltetrahydropterin => 4-Hydroxy-6-methyltetrahydropterin + L-Dopa; rate law Michaelis-Menten; recombinant; pH 7.1, 25 °C; concentration(Fe2+) 1e-05 M, concentration(6-Methyltetrahydropterin) 0.001 M, Km(L-Tyrosine) 5.1e-05 ± 6.1e-06 M, Vmax 3 ± 0.1567 s^-1
  - 6-Methyltetrahydropterin + O2 + L-Tyrosine => 4-Hydroxy-6-methyltetrahydropterin + L-Dopa; rate law Michaelis-Menten; recombinant; pH 7.1, 25 °C; concentration(L-Tyrosine) 0.00025 M, Km(6-Methyltetrahydropterin) 5.1e-05 ± 1.6e-05 M, concentration(Fe2+) 1e-05 M, Vmax 3 ± 0.1567 s^-1
Rattus norvegicus: tyrosine 3-monooxygenase (EC 1.14.16.2), Th (P04177). Source: Phenylalanine Residues in the Active Site of Tyrosine Hydroxylase: Mutagenesis of Phe300 and Phe309 to Alanine and Metal Ion-Catalyzed Hydroxylation of Phe300 (PMID 10460145).
  - 6-Methyltetrahydropterin + L-Tyrosine + O2 => L-Dopa + 4-Hydroxy-6-methyltetrahydropterin; Vmax 0.85 ± 0.01667 s^-1, Km(6-Methyltetrahydropterin) 0.000105 ± 5e-06 M, concentration(L-Tyrosine) 0.00025 M, concentration(6-Methyltetrahydropterin) 5e-06 to 0.0005 M, Vmax/Km(6-Methyltetrahydropterin) 7833 ± 333.3 M^-1 s^-1
  - 6-Methyltetrahydropterin + L-Tyrosine + O2 => L-Dopa + 4-Hydroxy-6-methyltetrahydropterin; Vmax 0.9333 ± 0.05 s^-1, Km(6-Methyltetrahydropterin) 6.3e-05 ± 3e-06 M, concentration(L-Tyrosine) 0.00025 M, Vmax/Km(6-Methyltetrahydropterin) 1.45e+04 ± 500 M^-1 s^-1, concentration(6-Methyltetrahydropterin) 5e-06 to 0.0005 M
  - 6-Methyltetrahydropterin + O2 + L-Tyrosine => 4-Hydroxy-6-methyltetrahydropterin + L-Dopa; rate law Michaelis-Menten; recombinant; pH 6.7, 32 °C; concentration(L-Tyrosine) 5e-06 to 0.00035 M, Km(L-Tyrosine) 8.7e-05 ± 1.4e-05 M, Vmax/Km(L-Tyrosine) 2.417e+04 M^-1 s^-1, concentration(6-Methyltetrahydropterin) 0.0003 M, Vmax 2.1 ± 0.06667 s^-1
  - L-Tyrosine + 6-Methyltetrahydropterin + O2 => 4-Hydroxy-6-methyltetrahydropterin + L-Dopa; concentration(6-Methyltetrahydropterin) 0.0003 M, Km(L-Tyrosine) 6.1e-05 ± 5e-06 M, Vmax/Km(L-Tyrosine) 1.4e+04 M^-1 s^-1, concentration(L-Tyrosine) 5e-06 to 0.00035 M, Vmax 0.85 ± 0.01667 s^-1
  - L-Tyrosine + O2 + 6-Methyltetrahydropterin => 4-Hydroxy-6-methyltetrahydropterin + L-Dopa; Vmax 0.9333 ± 0.05 s^-1, Km(L-Tyrosine) 7.1e-05 ± 1e-05 M, Vmax/Km(L-Tyrosine) 1.317e+04 M^-1 s^-1, concentration(L-Tyrosine) 5e-06 to 0.00035 M, concentration(6-Methyltetrahydropterin) 0.0003 M
  - 6-Methyltetrahydropterin + L-Tyrosine + O2 => L-Dopa + 4-Hydroxy-6-methyltetrahydropterin; rate law Michaelis-Menten; recombinant; pH 6.7, 32 °C; Vmax 1.9 ± 0.1667 s^-1, Vmax/Km(6-Methyltetrahydropterin) 3.833e+04 M^-1 s^-1, Km(6-Methyltetrahydropterin) 5.7e-05 ± 6e-06 M
  - L-Tyrosine + 6-Methyltetrahydropterin + O2 => 4-Hydroxy-6-methyltetrahydropterin + L-Dopa; Vmax/Km(6-Methyltetrahydropterin) 7500 M^-1 s^-1, Vmax 0.7833 ± 0.1 s^-1, Km(6-Methyltetrahydropterin) 0.000105 ± 5e-06 M
  - 6-Methyltetrahydropterin + L-Tyrosine + O2 => 4-Hydroxy-6-methyltetrahydropterin + L-Dopa; Vmax/Km(6-Methyltetrahydropterin) 3.667e+04 M^-1 s^-1, Vmax 2.4 ± 0.05 s^-1, Km(6-Methyltetrahydropterin) 6.3e-05 ± 3e-06 M
  - 6-Methyltetrahydropterin + O2 + L-Tyrosine => 4-Hydroxy-6-methyltetrahydropterin + L-Dopa; rate law Michaelis-Menten; recombinant; pH 6.7, 32 °C; Vmax/Km(L-Tyrosine) 2.183e+04 M^-1 s^-1, Vmax 1.9 ± 0.1667 s^-1, Km(L-Tyrosine) 8.7e-05 ± 1.4e-05 M
  - 6-Methyltetrahydropterin + O2 + L-Tyrosine => 4-Hydroxy-6-methyltetrahydropterin + L-Dopa; Vmax/Km(L-Tyrosine) 1.283e+04 M^-1 s^-1, Km(L-Tyrosine) 6.1e-05 ± 5e-06 M, Vmax 0.7833 ± 0.1 s^-1
  - O2 + L-Tyrosine + 6-Methyltetrahydropterin => L-Dopa + 4-Hydroxy-6-methyltetrahydropterin; Vmax/Km(L-Tyrosine) 3.333e+04 M^-1 s^-1, Km(L-Tyrosine) 7.1e-05 ± 1e-05 M, Vmax 2.4 ± 0.05 s^-1
Rattus norvegicus: tyrosine 3-monooxygenase (EC 1.14.16.2), Th (P04177). Source: Characterization of metal ligand mutants of tyrosine hydroxylase: insights into the plasticity of a 2-histidine-1-carboxylate triad (PMID 12590596).
  - O2 + L-Tyrosine + 6-Methyltetrahydropterin => L-Dopa + 4-Hydroxy-6-methyltetrahydropterin; cofactor Fe2+; Vmax 1.022 ± 0.07333 s^-1, concentration(6-Methyltetrahydropterin) 0.001 M, Km(L-Tyrosine) 0.000311 ± 3.7e-05 M, concentration(Fe2+) 0.0003 M
  - O2 + 6-Methyltetrahydropterin + L-Tyrosine => L-Dopa + 4-Hydroxy-6-methyltetrahydropterin; cofactor Fe2+; concentration(Fe2+) 1e-05 to 0.00025 M, concentration(L-Tyrosine) 0.001 M, concentration(6-Methyltetrahydropterin) 0.001 M, Km(Fe2+) 6.2e-05 ± 2e-05 M
  - 6-Methyltetrahydropterin + L-Tyrosine + O2 => L-Dopa + 4-Hydroxy-6-methyltetrahydropterin; cofactor Fe2+; Vmax 0.2917 ± 0.04167 s^-1, concentration(6-Methyltetrahydropterin) 5e-05 to 0.0005 M, concentration(L-Tyrosine) 0.00025 M, Km(6-Methyltetrahydropterin) 0.000339 ± 9.6e-05 M, concentration(Fe2+) 0.00013 M
Rattus norvegicus: tyrosine 3-monooxygenase (EC 1.14.16.2), Th (P04177). Source: Mutation of regulatory serines of rat tyrosine hydroxylase to glutamate: effects on enzyme stability and activity (PMID 15639226).
  - 6-Methyltetrahydropterin + O2 + L-Tyrosine => L-Dopa + 4-Hydroxy-6-methyltetrahydropterin; rate law Michaelis-Menten; recombinant; pH 7, 30 °C; Km(6-Methyltetrahydropterin) 4e-05 ± 4e-06 M, concentration(unknown compound) 1e-07 M, concentration(L-Tyrosine) 0.000122 M, concentration(6-Methyltetrahydropterin) 1.5e-05 to 0.0002 M
  - L-Tyrosine + 6-Methyltetrahydropterin + O2 => 4-Hydroxy-6-methyltetrahydropterin + L-Dopa; Km(6-Methyltetrahydropterin) 3.9e-05 ± 3e-06 M, concentration(Enzyme) 1e-07 M, concentration(L-Tyrosine) 0.000122 M, concentration(6-Methyltetrahydropterin) 1.5e-05 to 0.0002 M
  - L-Tyrosine + 6-Methyltetrahydropterin + O2 => L-Dopa + 4-Hydroxy-6-methyltetrahydropterin; Km(6-Methyltetrahydropterin) 3.5e-05 ± 3e-06 M, concentration(Enzyme) 1e-07 M, concentration(L-Tyrosine) 0.000122 M, concentration(6-Methyltetrahydropterin) 1.5e-05 to 0.0002 M
  - 6-Methyltetrahydropterin + O2 + L-Tyrosine => L-Dopa + 4-Hydroxy-6-methyltetrahydropterin; concentration(6-Methyltetrahydropterin) 1.5e-05 to 0.0002 M, concentration(L-Tyrosine) 0.000122 M, concentration(Enzyme) 1e-07 M, Km(6-Methyltetrahydropterin) 3.3e-05 ± 4e-06 M
  - L-Tyrosine + 6-Methyltetrahydropterin + O2 => 4-Hydroxy-6-methyltetrahydropterin + L-Dopa; concentration(L-Tyrosine) 0.000122 M, concentration(Enzyme) 1e-07 M, Km(6-Methyltetrahydropterin) 3.7e-05 ± 4e-06 M, concentration(6-Methyltetrahydropterin) 1.5e-05 to 0.0002 M
  - 6-Methyltetrahydropterin + O2 + L-Tyrosine => 4-Hydroxy-6-methyltetrahydropterin + L-Dopa; concentration(L-Tyrosine) 0.000122 M, concentration(6-Methyltetrahydropterin) 1.5e-05 to 0.0002 M, concentration(Enzyme) 1e-07 M, Km(6-Methyltetrahydropterin) 5.1e-05 ± 6e-06 M
  - L-Tyrosine + O2 + 6-Methyltetrahydropterin => 4-Hydroxy-6-methyltetrahydropterin + L-Dopa; concentration(Enzyme) 1e-07 M, Km(6-Methyltetrahydropterin) 4.7e-05 ± 3e-06 M, concentration(6-Methyltetrahydropterin) 1.5e-05 to 0.0002 M, concentration(L-Tyrosine) 0.000122 M
  - 6-Methyltetrahydropterin + L-Tyrosine + O2 => L-Dopa + 4-Hydroxy-6-methyltetrahydropterin; Km(6-Methyltetrahydropterin) 3.5e-05 ± 2e-06 M, concentration(6-Methyltetrahydropterin) 1.5e-05 to 0.0002 M, concentration(Enzyme) 1e-07 M, concentration(L-Tyrosine) 0.000122 M
  - 6-Methyltetrahydropterin + O2 + L-Tyrosine => 4-Hydroxy-6-methyltetrahydropterin + L-Dopa; Km(6-Methyltetrahydropterin) 3.5e-05 ± 2e-06 M, concentration(6-Methyltetrahydropterin) 1.5e-05 to 0.0002 M, concentration(Enzyme) 1e-07 M, concentration(L-Tyrosine) 0.000122 M
  - L-Tyrosine + 6-Methyltetrahydropterin + O2 => 4-Hydroxy-6-methyltetrahydropterin + L-Dopa; concentration(L-Tyrosine) 0.000122 M, concentration(6-Methyltetrahydropterin) 1.5e-05 to 0.0002 M, Km(6-Methyltetrahydropterin) 2.3e-05 ± 2e-06 M, concentration(Enzyme) 1e-07 M
  - O2 + L-Tyrosine + 6-Methyltetrahydropterin => 4-Hydroxy-6-methyltetrahydropterin + L-Dopa; concentration(6-Methyltetrahydropterin) 1.5e-05 to 0.0002 M, Km(6-Methyltetrahydropterin) 3.4e-05 ± 1e-06 M, concentration(L-Tyrosine) 0.000122 M, concentration(Enzyme) 1e-07 M
  - 6-Methyltetrahydropterin + L-Tyrosine + O2 => L-Dopa + 4-Hydroxy-6-methyltetrahydropterin; rate law Michaelis-Menten; recombinant; pH 7, 30 °C; Vmax 3.333 ± 0.2167 s^-1, concentration(6-Methyltetrahydropterin) 0.0004 M, concentration(L-Tyrosine) 1.2e-05 to 0.00012 M, Km(L-Tyrosine) 4.1e-05 ± 7e-06 M, concentration(unknown compound) 1e-07 M
  - 6-Methyltetrahydropterin + O2 + L-Tyrosine => 4-Hydroxy-6-methyltetrahydropterin + L-Dopa; concentration(L-Tyrosine) 1.2e-05 to 0.00012 M, concentration(6-Methyltetrahydropterin) 0.0004 M, concentration(Enzyme) 1e-07 M, Km(L-Tyrosine) 4.2e-05 ± 7e-06 M, Vmax 2.5 ± 0.1667 s^-1
  - 6-Methyltetrahydropterin + O2 + L-Tyrosine => L-Dopa + 4-Hydroxy-6-methyltetrahydropterin; concentration(Enzyme) 1e-07 M, Vmax 3.167 ± 0.2833 s^-1, Km(L-Tyrosine) 4.7e-05 ± 1e-05 M, concentration(6-Methyltetrahydropterin) 0.0004 M, concentration(L-Tyrosine) 1.2e-05 to 0.00012 M
  - L-Tyrosine + 6-Methyltetrahydropterin + O2 => 4-Hydroxy-6-methyltetrahydropterin + L-Dopa; concentration(Enzyme) 1e-07 M, concentration(6-Methyltetrahydropterin) 0.0004 M, Vmax 3.333 ± 0.2 s^-1, Km(L-Tyrosine) 3.5e-05 ± 7e-06 M, concentration(L-Tyrosine) 1.2e-05 to 0.00012 M
  - L-Tyrosine + 6-Methyltetrahydropterin + O2 => L-Dopa + 4-Hydroxy-6-methyltetrahydropterin; concentration(6-Methyltetrahydropterin) 0.0004 M, concentration(Enzyme) 1e-07 M, Km(L-Tyrosine) 2.6e-05 ± 4e-06 M, concentration(L-Tyrosine) 1.2e-05 to 0.00012 M, Vmax 3.833 ± 0.2333 s^-1
  - 6-Methyltetrahydropterin + L-Tyrosine + O2 => 4-Hydroxy-6-methyltetrahydropterin + L-Dopa; concentration(L-Tyrosine) 1.2e-05 to 0.00012 M, concentration(6-Methyltetrahydropterin) 0.0004 M, concentration(Enzyme) 1e-07 M, Km(L-Tyrosine) 5.5e-05 ± 1e-05 M, Vmax 3.167 ± 0.1667 s^-1
  - O2 + L-Tyrosine + 6-Methyltetrahydropterin => 4-Hydroxy-6-methyltetrahydropterin + L-Dopa; concentration(L-Tyrosine) 1.2e-05 to 0.00012 M, concentration(6-Methyltetrahydropterin) 0.0004 M, Vmax 4 ± 0.2 s^-1, Km(L-Tyrosine) 5.3e-05 ± 7e-06 M, concentration(Enzyme) 1e-07 M
  - O2 + 6-Methyltetrahydropterin + L-Tyrosine => L-Dopa + 4-Hydroxy-6-methyltetrahydropterin; concentration(L-Tyrosine) 1.2e-05 to 0.00012 M, concentration(6-Methyltetrahydropterin) 0.0004 M, Vmax 3.167 ± 0.15 s^-1, Km(L-Tyrosine) 4.6e-05 ± 5e-06 M, concentration(Enzyme) 1e-07 M
  - 6-Methyltetrahydropterin + L-Tyrosine + O2 => 4-Hydroxy-6-methyltetrahydropterin + L-Dopa; Km(L-Tyrosine) 4.7e-05 ± 7e-06 M, concentration(6-Methyltetrahydropterin) 0.0004 M, concentration(Enzyme) 1e-07 M, Vmax 3.333 ± 0.1 s^-1, concentration(L-Tyrosine) 1.2e-05 to 0.00012 M
  - 6-Methyltetrahydropterin + O2 + L-Tyrosine => L-Dopa + 4-Hydroxy-6-methyltetrahydropterin; concentration(L-Tyrosine) 1.2e-05 to 0.00012 M, concentration(6-Methyltetrahydropterin) 0.0004 M, Vmax 3.833 ± 0.25 s^-1, Km(L-Tyrosine) 5.9e-05 ± 9e-06 M, concentration(Enzyme) 1e-07 M
  - O2 + L-Tyrosine + 6-Methyltetrahydropterin => L-Dopa + 4-Hydroxy-6-methyltetrahydropterin; Vmax 2.95 ± 0.1167 s^-1, concentration(Enzyme) 1e-07 M, concentration(L-Tyrosine) 1.2e-05 to 0.00012 M, Km(L-Tyrosine) 4.6e-05 ± 7e-06 M, concentration(6-Methyltetrahydropterin) 0.0004 M
Rattus norvegicus: tyrosine 3-monooxygenase (EC 1.14.16.2), Th (P04177). Source: Mutation to phenylalanine of tyrosine 371 in tyrosine hydroxylase increases the affinity for phenylalanine (PMID 9819237).
  - 6-Methyltetrahydropterin + O2 + L-Tyrosine => L-Dopa + 4-Hydroxy-6-methyltetrahydropterin; cofactor Fe2+; rate law Michaelis-Menten; recombinant; pH 7.1, 30 °C; Km(L-Tyrosine) 5.1e-05 ± 1.7e-05 M, concentration(6-Methyltetrahydropterin) 0.0005 M, kcat 2.517 ± 0.2 s^-1, concentration(Fe2+) 1e-05 M
  - 6-Methyltetrahydropterin + O2 + L-Tyrosine => 4-Hydroxy-6-methyltetrahydropterin + L-Dopa; cofactor Fe2+; kcat 3.583 ± 0.4333 s^-1, concentration(Fe2+) 1e-05 M, concentration(6-Methyltetrahydropterin) 0.0005 M, Km(L-Tyrosine) 6.5e-05 ± 1.8e-05 M
  - O2 + L-Tyrosine + 6-Methyltetrahydropterin => 4-Hydroxy-6-methyltetrahydropterin + L-Dopa; cofactor Fe2+; rate law Michaelis-Menten; recombinant; pH 6, 30 °C; concentration(Fe2+) 1e-05 M, kcat 2.75 ± 0.08333 s^-1, Km(L-Tyrosine) 3.2e-05 ± 7e-06 M, concentration(6-Methyltetrahydropterin) 0.0005 M
  - L-Tyrosine + O2 + 6-Methyltetrahydropterin => 4-Hydroxy-6-methyltetrahydropterin + L-Dopa; cofactor Fe2+; concentration(6-Methyltetrahydropterin) 0.0005 M, concentration(Fe2+) 1e-05 M, kcat 3.517 ± 0.2 s^-1, Km(L-Tyrosine) 7.1e-05 ± 1e-05 M
  - 6-Methyltetrahydropterin + O2 + L-Tyrosine => 4-Hydroxy-6-methyltetrahydropterin + L-Dopa; cofactor Fe2+; rate law Michaelis-Menten; recombinant; pH 7.1, 30 °C; kcat 2.517 ± 0.2 s^-1, concentration(Fe2+) 1e-05 M, concentration(L-Tyrosine) 0.00016 M, Km(6-Methyltetrahydropterin) 3.3e-05 ± 7e-06 M
  - O2 + L-Tyrosine + 6-Methyltetrahydropterin => L-Dopa + 4-Hydroxy-6-methyltetrahydropterin; cofactor Fe2+; concentration(Fe2+) 1e-05 M, kcat 3.583 ± 0.4333 s^-1, Km(6-Methyltetrahydropterin) 5.9e-05 ± 1e-05 M, concentration(L-Tyrosine) 0.00016 M
  - 6-Methyltetrahydropterin + L-Tyrosine + O2 => L-Dopa + 4-Hydroxy-6-methyltetrahydropterin; cofactor Fe2+; rate law Michaelis-Menten; recombinant; pH 6, 30 °C; Km(6-Methyltetrahydropterin) 5.5e-05 ± 6e-06 M, concentration(L-Tyrosine) 0.00016 M, concentration(Fe2+) 1e-05 M, kcat 2.75 ± 0.08333 s^-1
  - O2 + 6-Methyltetrahydropterin + L-Tyrosine => L-Dopa + 4-Hydroxy-6-methyltetrahydropterin; cofactor Fe2+; concentration(L-Tyrosine) 0.00016 M, kcat 3.517 ± 0.2 s^-1, concentration(Fe2+) 1e-05 M, Km(6-Methyltetrahydropterin) 6.5e-05 ± 1.2e-05 M